A KEGG ortholog group

Reactions catalysed
* (3S)-3-Hydroxyacyl-CoA + NAD+ <=> 3-Oxoacyl-CoA + NADH + H+ (R01778)
* (3S)-3-Hydroxyacyl-CoA <=> trans-2,3-Dehydroacyl-CoA + H2O (R02685)
* (S)-3-Hydroxybutanoyl-CoA <=> Crotonoyl-CoA + H2O (R03026)
* 3-Hydroxypropionyl-CoA <=> Propenoyl-CoA + H2O (R03045)
* 3-Hydroxyisovaleryl-CoA <=> 3-Methylcrotonyl-CoA + H2O (R04137)
* (S)-3-Hydroxydodecanoyl-CoA <=> 2-trans-Dodecenoyl-CoA + H2O (R04170)
* (2S,3S)-3-Hydroxy-2-methylbutanoyl-CoA <=> 2-Methylbut-2-enoyl-CoA + H2O (R04204)
* 2-Methylprop-2-enoyl-CoA + H2O <=> (S)-3-Hydroxyisobutyryl-CoA (R04224)
* (S)-3-Hydroxyhexadecanoyl-CoA + NAD+ <=> 3-Oxopalmitoyl-CoA + NADH + H+ (R04737)
* (S)-3-Hydroxyhexadecanoyl-CoA <=> trans-Hexadec-2-enoyl-CoA + H2O (R04738)
* (S)-3-Hydroxytetradecanoyl-CoA + NAD+ <=> 3-Oxotetradecanoyl-CoA + NADH (R04739)
* (S)-3-Hydroxytetradecanoyl-CoA <=> trans-Tetradec-2-enoyl-CoA + H2O (R04740)
* (S)-3-Hydroxydodecanoyl-CoA + NAD+ <=> 3-Oxododecanoyl-CoA + NADH + H+ (R04741)
* (S)-Hydroxydecanoyl-CoA + NAD+ <=> 3-Oxodecanoyl-CoA + NADH + H+ (R04743)
* (S)-Hydroxydecanoyl-CoA <=> trans-Dec-2-enoyl-CoA + H2O (R04744)
* (S)-3-Hydroxyoctanoyl-CoA + NAD+ <=> 3-Oxooctanoyl-CoA + NADH + H+ (R04745)
* (S)-3-Hydroxyoctanoyl-CoA <=> trans-Oct-2-enoyl-CoA + H2O (R04746)
* (S)-Hydroxyhexanoyl-CoA + NAD+ <=> 3-Oxohexanoyl-CoA + NADH + H+ (R04748)
* (S)-Hydroxyhexanoyl-CoA <=> trans-Hex-2-enoyl-CoA + H2O (R04749)
* Crotonoyl-CoA + H2O <=> 3-Hydroxybutanoyl-CoA (R05595)
* 5-Carboxy-2-pentenoyl-CoA + H2O <=> (3S)-3-Hydroxyadipyl-CoA (R06942)

Pathways
* Fatty acid elongation (map00062)
* Fatty acid degradation (map00071)
* Valine, leucine and isoleucine degradation (map00280)
* Lysine degradation (map00310)
* Tryptophan metabolism (map00380)
* beta-Alanine metabolism (map00410)
* Aminobenzoate degradation (map00627)
* Propanoate metabolism (map00640)
* Butanoate metabolism (map00650)
* Caprolactam degradation (map00930)
* Metabolic pathways (map01100)
* Biosynthesis of secondary metabolites (map01110)
* Microbial metabolism in diverse environments (map01120)
* Fatty acid metabolism (map01212)

Modules
* Lysine degradation, lysine => saccharopine => acetoacetyl-CoA (M00032)
* Fatty acid elongation in mitochondria (M00085)
* beta-Oxidation (M00087)

Diseases
* LCHAD deficiency (H00489)
* Disorders of mitochondrial fatty-acid oxidation (H00525)
* Mitochondrial trifunctional protein deficiency (H01352)

Functional classification
* Enzymes > 1. Oxidoreductases > 1.1  Acting on the CH-OH group of donors > 1.1.1  With NAD+ or NADP+ as acceptor > 1.1.1.211  long-chain-3-hydroxyacyl-CoA dehydrogenase
* Enzymes > 4. Lyases > 4.2  Carbon-oxygen lyases > 4.2.1  Hydro-lyases > 4.2.1.17  enoyl-CoA hydratase

The ortholog described above: enoyl-CoA hydratase / long-chain 3-hydroxyacyl-CoA dehydrogenase
KEGG ortholog K07515
Symbol: HADHA
EC: 4.2.1.17, 1.1.1.211

Genes in model organisms
* Homo sapiens (human): HADHA
* Mus musculus (house mouse): Hadha
* Drosophila melanogaster (fruit fly): Mtpalpha
* Caenorhabditis elegans (nematode): ech-1.1, ech-1.2
* Rattus norvegicus (rat): Hadha
* Danio rerio (zebrafish): hadhaa, hadhab

Cross-references
* GO: 0004300 0016509

References
* Kamijo T et al. Structural analysis of cDNAs for subunits of human mitochondrial fatty acid beta-oxidation trifunctional protein. Biochem Biophys Res Commun 199:818-25 (1994) PMID:8135828
